Organism: Mus musculus
Source: TRRUST v2
Content: regulatory links found by sentence-based text mining and checked by hand

Activated targets (1):
- Mtor (mechanistic target of rapamycin kinase): PMID 22197309

Transcription factor: Eya2 (EYA transcriptional coactivator and phosphatase 2)
